UNC13B
Type: protein
Organism: Homo sapiens
Identifier: O14795
Protein name: Protein unc-13 homolog B

Targets:
1. UNC13B up-regulates Synaptic_vesicle_exocytosis (phenotype) (indirect). PMID 31679900
2. UNC13B up-regulates the activity of SNARE_complex (complex) by transcriptional regulation. PMID 30267828